Vehicle Emissions (part 8 of 15)
Homo sapiens, Comparative Toxicogenomics Database, MeSH D001335

- [Allergens co-treated with Vehicle Emissions] results in increased expression of LTB4R mRNA (PMID 27283384)
- [Vehicle Emissions results in increased abundance of Particulate Matter] which results in increased expression of LTBP1 mRNA (PMID 36877189)
- [Allergens co-treated with Vehicle Emissions] results in increased expression of LTBR mRNA (PMID 27283384)
- [Vehicle Emissions results in increased abundance of Particulate Matter] which results in increased expression of LTBR mRNA (PMID 36877189)
- 2-methyl-2H-pyrazole-3-carboxylic acid (2-methyl-4-o-tolylazophenyl)amide inhibits the reaction [Vehicle Emissions results in increased expression of LY6K mRNA] (PMID 28655636)
- [Allergens co-treated with Vehicle Emissions] results in increased expression of LY96 mRNA (PMID 27283384)
- oxidized-L-alpha-1-palmitoyl-2-arachidonoyl-sn-glycero-3-phosphorylcholine promotes the reaction [Vehicle Emissions affects the expression of LY96 mRNA] (PMID 17655762)
- Vehicle Emissions promotes the reaction [oxidized-L-alpha-1-palmitoyl-2-arachidonoyl-sn-glycero-3-phosphorylcholine affects the expression of LY96 mRNA] (PMID 17655762)
- [Vehicle Emissions results in increased abundance of Particulate Matter] which results in decreased expression of LYNX1 mRNA (PMID 36877189)
- [Vehicle Emissions results in increased abundance of Particulate Matter] which results in decreased expression of LYPLA1 mRNA (PMID 36877189)
- 2-methyl-2H-pyrazole-3-carboxylic acid (2-methyl-4-o-tolylazophenyl)amide inhibits the reaction [Vehicle Emissions results in increased expression of LYPLAL1 mRNA] (PMID 28655636)
- 2-methyl-2H-pyrazole-3-carboxylic acid (2-methyl-4-o-tolylazophenyl)amide inhibits the reaction [Vehicle Emissions results in increased expression of LYSMD2 mRNA] (PMID 28655636)
- [Vehicle Emissions results in increased abundance of Particulate Matter] which results in increased secretion of LYZ protein (PMID 31301536)
- [Vehicle Emissions results in increased abundance of Particulate Matter] which results in increased expression of MACO1 mRNA (PMID 36877189)
- [Vehicle Emissions results in increased abundance of Particulate Matter] which results in increased expression of MADD mRNA (PMID 36877189)
- [Vehicle Emissions results in increased abundance of Particulate Matter] which affects the expression of MAGED2 mRNA (PMID 36877189)
- [Air Pollutants, Occupational results in increased abundance of Vehicle Emissions] which results in increased expression of MAN1A1 mRNA (PMID 27809917)
- 2-methyl-2H-pyrazole-3-carboxylic acid (2-methyl-4-o-tolylazophenyl)amide inhibits the reaction [Vehicle Emissions results in increased expression of MAN2C1 mRNA] (PMID 28655636)
- [[Vehicle Emissions results in increased abundance of Air Pollutants] which results in increased abundance of Particulate Matter] which results in increased expression of MANEAL mRNA (PMID 29980036)
- [Vehicle Emissions results in increased abundance of Particulate Matter] which results in increased expression of MANEAL mRNA (PMID 36877189)
- [Vehicle Emissions results in increased abundance of Particulate Matter] which results in increased expression of MAP1LC3A protein (PMID 28013216)
- NFE2L2 protein affects the reaction [Vehicle Emissions results in increased expression of MAP1LC3B mRNA] (PMID 32111854)
- NFE2L2 protein affects the reaction [Vehicle Emissions results in increased lipidation of MAP1LC3B protein] (PMID 32111854)
- Fish Oils inhibits the reaction [[Vehicle Emissions results in increased abundance of Particulate Matter] which results in increased phosphorylation of MAP2K4 protein] (PMID 30669248)
- [Vehicle Emissions results in increased abundance of Particulate Matter] which results in increased phosphorylation of MAP2K4 protein (PMID 30669248)
- [Vehicle Emissions results in increased abundance of Particulate Matter] which results in increased expression of MAP3K4 mRNA (PMID 36877189)
- [Vehicle Emissions results in increased abundance of Particulate Matter] which results in increased expression of MAP3K8 mRNA (PMID 36877189)
- [Allergens co-treated with Vehicle Emissions] results in increased expression of MAP4K2 mRNA (PMID 27283384)
- [Allergens co-treated with Vehicle Emissions] results in increased expression of MAP4K4 mRNA (PMID 27283384)
- [Vehicle Emissions results in increased abundance of Particulate Matter] which results in increased expression of MAP4K4 mRNA (PMID 36877189)
- [Vehicle Emissions results in increased abundance of Particulate Matter] which results in increased expression of MAP9 mRNA (PMID 36877189)
- Acetylcysteine inhibits the reaction [Vehicle Emissions results in increased phosphorylation of MAPK1 protein] (PMID 22867088)
- Egtazic Acid inhibits the reaction [Vehicle Emissions results in increased localization of MAPK1 protein modified form] (PMID 21245013)
- Fish Oils inhibits the reaction [[Vehicle Emissions results in increased abundance of Particulate Matter] which results in increased phosphorylation of MAPK1 protein] (PMID 30669248)
- NOX4 mutant form inhibits the reaction [Vehicle Emissions results in increased phosphorylation of MAPK1 protein] (PMID 17449795)
- Vehicle Emissions analog affects the reaction [Lipopolysaccharides results in increased phosphorylation of MAPK1 protein] (PMID 16890772)
- [Vehicle Emissions results in increased abundance of Particulate Matter] which results in decreased expression of MAPK1 mRNA (PMID 36877189)
- [Vehicle Emissions results in increased abundance of Particulate Matter] which results in increased phosphorylation of MAPK1 protein (PMID 30669248)
- [Allergens co-treated with Vehicle Emissions] results in increased expression of MAPK14 mRNA (PMID 27283384)
- Acetylcysteine inhibits the reaction [Vehicle Emissions results in increased phosphorylation of MAPK3 protein] (PMID 22867088)
- Egtazic Acid inhibits the reaction [Vehicle Emissions results in increased localization of MAPK3 protein modified form] (PMID 21245013)
- Fish Oils inhibits the reaction [[Vehicle Emissions results in increased abundance of Particulate Matter] which results in increased phosphorylation of MAPK3 protein] (PMID 30669248)
- NOX4 mutant form inhibits the reaction [Vehicle Emissions results in increased phosphorylation of MAPK3 protein] (PMID 17449795)
- [Vehicle Emissions results in increased abundance of Particulate Matter] which results in increased phosphorylation of MAPK3 protein (PMID 30669248)
- [Vehicle Emissions results in increased abundance of Particulate Matter] which affects the expression of MAPK6 mRNA (PMID 36877189)
- Fish Oils inhibits the reaction [[Vehicle Emissions results in increased abundance of Particulate Matter] which results in increased phosphorylation of MAPK8 protein] (PMID 30669248)
- [Vehicle Emissions results in increased abundance of Particulate Matter] which results in increased phosphorylation of MAPK8 protein (PMID 30669248)
- [Vehicle Emissions co-treated with Biological Products] results in increased expression of MAPK9 mRNA (PMID 23454527)
- [Vehicle Emissions results in increased abundance of Particulate Matter] which results in increased expression of MAPKAP1 mRNA (PMID 36877189)
- [Allergens co-treated with Vehicle Emissions] results in increased expression of MARCO mRNA (PMID 27283384)
- [Vehicle Emissions results in increased abundance of Particulate Matter] which results in decreased expression of MAT2B mRNA (PMID 36877189)
- [Vehicle Emissions results in increased abundance of Particulate Matter] which results in increased expression of MATN2 mRNA (PMID 36877189)
- [Vehicle Emissions results in increased abundance of Particulate Matter] which results in increased expression of MATR3 mRNA (PMID 36877189)
- 2-methyl-2H-pyrazole-3-carboxylic acid (2-methyl-4-o-tolylazophenyl)amide inhibits the reaction [Vehicle Emissions results in decreased expression of MAX mRNA] (PMID 28655636)
- [Vehicle Emissions results in increased abundance of Particulate Matter] which results in increased expression of MBNL1 mRNA (PMID 36877189)
- [Vehicle Emissions results in increased abundance of Particulate Matter] which results in increased expression of MCPH1 mRNA (PMID 36877189)
- [Air Pollutants, Occupational results in increased abundance of Vehicle Emissions] which results in increased expression of MDC1 mRNA (PMID 27809917)
- 2-methyl-2H-pyrazole-3-carboxylic acid (2-methyl-4-o-tolylazophenyl)amide inhibits the reaction [Vehicle Emissions results in decreased expression of MDK mRNA] (PMID 28655636)
- [Vehicle Emissions results in increased abundance of Particulate Matter] which affects the expression of MDM2 mRNA (PMID 36877189)
- [Vehicle Emissions results in increased abundance of Particulate Matter] which results in decreased expression of MDM2 protein (PMID 28013216)
- [[Vehicle Emissions results in increased abundance of Particulate Matter] which results in decreased expression of MDM2 protein] which results in increased expression of TP53 protein (PMID 28013216)
- [Vehicle Emissions results in increased abundance of Particulate Matter] which results in increased expression of MDM2 protein (PMID 28013216)
- [Vehicle Emissions results in increased abundance of Particulate Matter] which results in increased expression of MDM4 mRNA (PMID 36877189)
- [Vehicle Emissions results in increased abundance of Particulate Matter] which results in decreased expression of ME2 mRNA (PMID 36877189)
- [Vehicle Emissions results in increased abundance of Particulate Matter] which results in increased expression of MECOM mRNA (PMID 36877189)
- [Vehicle Emissions results in increased abundance of Particulate Matter] which results in increased expression of MEF2A mRNA (PMID 36877189)
- 2-methyl-2H-pyrazole-3-carboxylic acid (2-methyl-4-o-tolylazophenyl)amide inhibits the reaction [Vehicle Emissions results in decreased expression of METTL23 mRNA] (PMID 28655636)
- [[Vehicle Emissions results in increased abundance of Particulate Matter] which co-treated with Allergens] results in increased expression of MEX3C mRNA (PMID 38851342)
- [Vehicle Emissions results in increased abundance of Particulate Matter] which results in increased expression of MEX3D mRNA (PMID 36877189)
- [Vehicle Emissions results in increased abundance of Particulate Matter] which results in increased expression of MFAP2 mRNA (PMID 36877189)
- oxidized-L-alpha-1-palmitoyl-2-arachidonoyl-sn-glycero-3-phosphorylcholine promotes the reaction [Vehicle Emissions affects the expression of MFGE8 mRNA] (PMID 17655762)
- Vehicle Emissions promotes the reaction [oxidized-L-alpha-1-palmitoyl-2-arachidonoyl-sn-glycero-3-phosphorylcholine affects the expression of MFGE8 mRNA] (PMID 17655762)
- oxidized-L-alpha-1-palmitoyl-2-arachidonoyl-sn-glycero-3-phosphorylcholine promotes the reaction [Vehicle Emissions affects the expression of MGST1 mRNA] (PMID 17655762)
- Vehicle Emissions promotes the reaction [oxidized-L-alpha-1-palmitoyl-2-arachidonoyl-sn-glycero-3-phosphorylcholine affects the expression of MGST1 mRNA] (PMID 17655762)
- [Air Pollutants, Occupational results in increased abundance of Vehicle Emissions] which results in increased expression of MIA2 mRNA (PMID 27809917)
- oxidized-L-alpha-1-palmitoyl-2-arachidonoyl-sn-glycero-3-phosphorylcholine promotes the reaction [Vehicle Emissions affects the expression of MICA mRNA] (PMID 17655762)
- Vehicle Emissions promotes the reaction [oxidized-L-alpha-1-palmitoyl-2-arachidonoyl-sn-glycero-3-phosphorylcholine affects the expression of MICA mRNA] (PMID 17655762)
- oxidized-L-alpha-1-palmitoyl-2-arachidonoyl-sn-glycero-3-phosphorylcholine promotes the reaction [Vehicle Emissions affects the expression of MICB mRNA] (PMID 17655762)
- Vehicle Emissions promotes the reaction [oxidized-L-alpha-1-palmitoyl-2-arachidonoyl-sn-glycero-3-phosphorylcholine affects the expression of MICB mRNA] (PMID 17655762)
- [Vehicle Emissions results in increased abundance of Particulate Matter] which results in increased expression of MIER1 mRNA (PMID 36877189)
- oxidized-L-alpha-1-palmitoyl-2-arachidonoyl-sn-glycero-3-phosphorylcholine promotes the reaction [Vehicle Emissions affects the expression of MIF mRNA] (PMID 17655762)
- Vehicle Emissions promotes the reaction [oxidized-L-alpha-1-palmitoyl-2-arachidonoyl-sn-glycero-3-phosphorylcholine affects the expression of MIF mRNA] (PMID 17655762)
- [Allergens co-treated with Vehicle Emissions] results in increased expression of MIR100 mRNA (PMID 27283384)
- [Allergens co-treated with Vehicle Emissions] results in decreased expression of MIR106B mRNA (PMID 27283384)
- [Allergens co-treated with Vehicle Emissions] results in decreased expression of MIR125A mRNA (PMID 27283384)
- [Allergens co-treated with Vehicle Emissions] results in increased expression of MIR132 mRNA (PMID 27283384)
- Acetylcysteine inhibits the reaction [Vehicle Emissions results in increased expression of MIR144 mRNA] (PMID 23584289)
- [Allergens co-treated with Vehicle Emissions] results in decreased expression of MIR148B mRNA (PMID 27283384)
- [[Vehicle Emissions results in increased abundance of Air Pollutants] which results in increased abundance of Particulate Matter] which results in increased expression of MIR15A mRNA (PMID 29980036)
- [Allergens co-treated with Vehicle Emissions] results in decreased expression of MIR15B mRNA (PMID 27283384)
- [Air Pollutants results in increased abundance of Vehicle Emissions] which results in decreased expression of MIR16-2 mRNA (PMID 35917698)
- [Allergens co-treated with Vehicle Emissions] results in decreased expression of MIR183 mRNA (PMID 27283384)
- [Air Pollutants results in increased abundance of Vehicle Emissions] which results in decreased expression of MIR195 mRNA (PMID 35917698)
- [[Vehicle Emissions results in increased abundance of Air Pollutants] which results in increased abundance of Particulate Matter] which results in decreased expression of MIR197 mRNA (PMID 29980036)
- [Allergens co-treated with Vehicle Emissions] results in increased expression of MIR200A mRNA (PMID 27283384)
- [[Vehicle Emissions results in increased abundance of Air Pollutants] which results in increased abundance of Particulate Matter] which results in decreased expression of MIR20A mRNA (PMID 29980036)
- Acetylcysteine inhibits the reaction [Vehicle Emissions affects the expression of MIR21 mRNA] (PMID 23584289)
- [Air Pollutants results in increased abundance of Vehicle Emissions] which results in increased expression of MIR21 mRNA (PMID 35917698)
- [Allergens co-treated with Vehicle Emissions] results in increased expression of MIR22 mRNA (PMID 27283384)
- [[Vehicle Emissions results in increased abundance of Air Pollutants] which results in increased abundance of Carbon Dioxide] which results in increased expression of MIR29A mRNA (PMID 29980036)
- [[Vehicle Emissions results in increased abundance of Air Pollutants] which results in increased abundance of Particulate Matter] which results in increased expression of MIR29A mRNA (PMID 29980036)
- [Allergens co-treated with Vehicle Emissions] results in increased expression of MIR30E mRNA (PMID 27283384)
- [Allergens co-treated with Vehicle Emissions] results in increased expression of MIR340 mRNA (PMID 27283384)
- [Air Pollutants results in increased abundance of Vehicle Emissions] which results in increased expression of MIR3612 mRNA (PMID 35917698)
- MIR375 mutant form inhibits the reaction [Vehicle Emissions results in increased expression of TSLP mRNA] (PMID 23455502)
- [Allergens co-treated with Vehicle Emissions] results in increased expression of MIR378E mRNA (PMID 27283384)
- [Allergens co-treated with Vehicle Emissions] results in increased expression of MIR574 mRNA (PMID 27283384)
- [XPO5 gene SNP affects the susceptibility to Vehicle Emissions] which affects the expression of MIR96 mRNA (PMID 26724585)
- [Allergens co-treated with Vehicle Emissions] results in increased expression of MIR99A mRNA (PMID 27283384)
- 2-methyl-2H-pyrazole-3-carboxylic acid (2-methyl-4-o-tolylazophenyl)amide inhibits the reaction [Vehicle Emissions results in increased expression of MIS12 mRNA] (PMID 28655636)
- [Vehicle Emissions results in increased abundance of Particulate Matter] which results in increased expression of MIS12 mRNA (PMID 36877189)
- [Vehicle Emissions results in increased abundance of Particulate Matter] which results in increased expression of MIS18BP1 mRNA (PMID 36877189)
- oxidized-L-alpha-1-palmitoyl-2-arachidonoyl-sn-glycero-3-phosphorylcholine promotes the reaction [Vehicle Emissions affects the expression of MKLN1 mRNA] (PMID 17655762)
- Vehicle Emissions promotes the reaction [oxidized-L-alpha-1-palmitoyl-2-arachidonoyl-sn-glycero-3-phosphorylcholine affects the expression of MKLN1 mRNA] (PMID 17655762)
- [Vehicle Emissions results in increased abundance of Particulate Matter] which results in increased expression of MKLN1 mRNA (PMID 36877189)
- [Vehicle Emissions results in increased abundance of Particulate Matter] which results in increased expression of MKNK1 mRNA (PMID 36877189)
- [Vehicle Emissions results in increased abundance of Particulate Matter] which results in increased expression of MKRN1 mRNA (PMID 36877189)
- [Air Pollutants, Occupational results in increased abundance of Vehicle Emissions] which results in increased expression of MLH1 mRNA (PMID 27809917)
- 1-(6-((3-methoxyestra-1,3,5(10)-trien-17-yl)amino)hexyl)-1H-pyrrole-2,5-dione inhibits the reaction [Vehicle Emissions results in increased expression of MMP1 mRNA] (PMID 21245013)
- 1-(6-((3-methoxyestra-1,3,5(10)-trien-17-yl)amino)hexyl)-1H-pyrrole-2,5-dione inhibits the reaction [Vehicle Emissions results in increased secretion of MMP1 protein] (PMID 21245013)
- 2-(2-amino-3-methoxyphenyl)-4H-1-benzopyran-4-one inhibits the reaction [Vehicle Emissions results in increased expression of MMP1 mRNA] (PMID 17449795)
- 2-(4-morpholinyl)-8-phenyl-4H-1-benzopyran-4-one inhibits the reaction [Vehicle Emissions results in increased expression of MMP1 mRNA] (PMID 21245013)
- 2-(4-morpholinyl)-8-phenyl-4H-1-benzopyran-4-one inhibits the reaction [Vehicle Emissions results in increased secretion of MMP1 protein] (PMID 21245013)
- 2-methyl-2H-pyrazole-3-carboxylic acid (2-methyl-4-o-tolylazophenyl)amide inhibits the reaction [Vehicle Emissions results in increased expression of MMP1 mRNA] (PMID 28655636)
- Acetylcysteine inhibits the reaction [Vehicle Emissions results in increased expression of MMP1 mRNA] (PMID 17449795)
- diphenyleneiodonium inhibits the reaction [Vehicle Emissions results in increased expression of MMP1 mRNA] (PMID 17449795)
- Egtazic Acid inhibits the reaction [Vehicle Emissions results in increased expression of MMP1 mRNA] (PMID 21245013)
- Egtazic Acid inhibits the reaction [Vehicle Emissions results in increased secretion of MMP1 protein] (PMID 21245013)
- Fish Oils inhibits the reaction [[Vehicle Emissions results in increased abundance of Particulate Matter] which results in increased expression of and results in increased activity of MMP1 protein] (PMID 30669248)
- Fish Oils inhibits the reaction [[Vehicle Emissions results in increased abundance of Particulate Matter] which results in increased expression of MMP1 mRNA] (PMID 30669248)
- NOX4 mutant form inhibits the reaction [Vehicle Emissions results in increased expression of MMP1 mRNA] (PMID 17449795)
- Ruthenium Red inhibits the reaction [Vehicle Emissions results in increased secretion of MMP1 protein] (PMID 21245013)
- TRPV4 mutant form inhibits the reaction [Vehicle Emissions results in increased expression of MMP1 mRNA] (PMID 21245013)
- TRPV4 mutant form inhibits the reaction [Vehicle Emissions results in increased secretion of MMP1 protein] (PMID 21245013)
- [Vehicle Emissions results in increased abundance of Particulate Matter] which results in increased expression of and results in increased activity of MMP1 protein (PMID 30669248)
- [Vehicle Emissions results in increased abundance of Particulate Matter] which results in increased expression of MMP1 mRNA (PMID 29751765, 30669248)
- Vehicle Emissions results in increased expression of and results in increased activity of MMP1 protein (PMID 17449795)
- 6-(4-(3-(methylsulfonyl)benzylamino)-5-(trifluoromethyl)pyrimidin-2-ylamino)-3,4-dihydroquinolin-2(1H)-one inhibits the reaction [Vehicle Emissions results in increased expression of MMP2 mRNA] (PMID 26621329)
- Cycloheximide inhibits the reaction [Vehicle Emissions results in increased expression of MMP2 mRNA] (PMID 26621329)
- Fish Oils inhibits the reaction [[Vehicle Emissions results in increased abundance of Particulate Matter] which results in increased expression of MMP2 protein] (PMID 30669248)
- SLC3A2 protein promotes the reaction [Vehicle Emissions results in increased expression of MMP2 mRNA] (PMID 26621329)
- U 0126 inhibits the reaction [Vehicle Emissions results in increased expression of MMP2 mRNA] (PMID 26621329)
- [Vehicle Emissions results in increased abundance of Particulate Matter] which results in increased expression of MMP2 protein (PMID 30669248)
- Fish Oils inhibits the reaction [[Vehicle Emissions results in increased abundance of Particulate Matter] which results in increased expression of MMP9 protein] (PMID 30669248)
- [Vehicle Emissions results in increased abundance of Particulate Matter] which results in increased expression of MMP9 protein (PMID 30669248)
- [Vehicle Emissions results in increased abundance of Particulate Matter] which results in increased secretion of MMP9 protein (PMID 29716632)
- [[Vehicle Emissions results in increased abundance of Soot] co-treated with [Air Pollutants results in increased abundance of [Sulfur Dioxide co-treated with Nitrogen Dioxide]]] results in increased expression of MMP9 mRNA (PMID 35736886)
- [[Vehicle Emissions results in increased abundance of Soot] co-treated with [Air Pollutants results in increased abundance of [Sulfur Dioxide co-treated with Nitrogen Dioxide]]] results in increased secretion of MMP9 protein (PMID 35736886)
- [Vehicle Emissions results in increased abundance of Soot] which results in decreased secretion of MMP9 protein (PMID 35736886)
- [Vehicle Emissions results in increased abundance of Soot] which results in increased expression of MMP9 mRNA (PMID 35736886)
- [Vehicle Emissions results in increased abundance of Particulate Matter] which results in decreased expression of MOCS1 mRNA (PMID 36877189)
- [Vehicle Emissions results in increased abundance of Particulate Matter] which results in decreased expression of MORF4L1 mRNA (PMID 36877189)
- [Vehicle Emissions results in increased abundance of Particulate Matter] which results in increased expression of MORF4L2 mRNA (PMID 36877189)
- 2-methyl-2H-pyrazole-3-carboxylic acid (2-methyl-4-o-tolylazophenyl)amide inhibits the reaction [Vehicle Emissions results in increased expression of MPG mRNA] (PMID 28655636)
- [Vehicle Emissions results in increased abundance of Particulate Matter] which results in decreased expression of MPRIP mRNA (PMID 36877189)
- [Vehicle Emissions results in increased abundance of Particulate Matter] which results in decreased expression of MRM2 mRNA (PMID 36877189)
- [Vehicle Emissions results in increased abundance of Particulate Matter] which results in increased expression of MROH1 mRNA (PMID 36877189)
- [Vehicle Emissions results in increased abundance of Particulate Matter] which results in decreased expression of MRPL52 mRNA (PMID 36877189)
- [Vehicle Emissions results in increased abundance of Particulate Matter] which results in decreased expression of MSLN mRNA (PMID 36877189)
- 2-methyl-2H-pyrazole-3-carboxylic acid (2-methyl-4-o-tolylazophenyl)amide inhibits the reaction [Vehicle Emissions results in decreased expression of MSRB3 mRNA] (PMID 28655636)
- 2-methyl-2H-pyrazole-3-carboxylic acid (2-methyl-4-o-tolylazophenyl)amide inhibits the reaction [Vehicle Emissions results in increased expression of MT1A mRNA] (PMID 28655636)
- 2-methyl-2H-pyrazole-3-carboxylic acid (2-methyl-4-o-tolylazophenyl)amide inhibits the reaction [Vehicle Emissions results in decreased expression of MT1F mRNA] (PMID 28655636)
- [Vehicle Emissions results in increased abundance of Particulate Matter] which results in increased expression of MTERF1 mRNA (PMID 36877189)
- [Vehicle Emissions results in increased abundance of Particulate Matter] which results in increased expression of MTOR mRNA (PMID 36877189)
- SB 203580 inhibits the reaction [Vehicle Emissions results in increased expression of MUC4 mRNA] (PMID 28049186)
- SB 203580 inhibits the reaction [Vehicle Emissions results in increased expression of MUC4 protein] (PMID 28049186)
- [Vehicle Emissions results in increased abundance of Particulate Matter] which results in increased expression of MUC4 mRNA (PMID 36877189)
- [Vehicle Emissions results in increased abundance of Particulate Matter] which results in increased expression of MX1 mRNA (PMID 36877189)
- [[Vehicle Emissions results in increased abundance of Air Pollutants] which results in increased abundance of Particulate Matter] which results in increased expression of MYBL1 mRNA (PMID 29980036)
- 2-methyl-2H-pyrazole-3-carboxylic acid (2-methyl-4-o-tolylazophenyl)amide inhibits the reaction [Vehicle Emissions results in decreased expression of MYEOV mRNA] (PMID 28655636)
- [Vehicle Emissions results in increased abundance of Particulate Matter] which results in decreased expression of MYEOV mRNA (PMID 38156290)
- [Vehicle Emissions results in increased abundance of Particulate Matter] which results in increased expression of MYEOV mRNA (PMID 36877189)
- [Vehicle Emissions results in increased abundance of Particulate Matter] which results in decreased expression of MYH14 mRNA (PMID 36877189)
- 2-methyl-2H-pyrazole-3-carboxylic acid (2-methyl-4-o-tolylazophenyl)amide inhibits the reaction [Vehicle Emissions results in decreased expression of MYLK mRNA] (PMID 28655636)
- [Vehicle Emissions results in increased abundance of Particulate Matter] which results in decreased expression of MYO10 mRNA (PMID 36877189)
- [Vehicle Emissions results in increased abundance of Particulate Matter] which results in decreased expression of MYO1B mRNA (PMID 36877189)
- [Vehicle Emissions results in increased abundance of Particulate Matter] which results in increased expression of MYO6 mRNA (PMID 36877189)
- [Vehicle Emissions results in increased abundance of Particulate Matter] which results in increased expression of MYRF mRNA (PMID 36877189)
- [[Vehicle Emissions results in increased abundance of Air Pollutants] which results in increased abundance of Nitrogen Dioxide] which affects the methylation of MYT1L gene (PMID 38573328)
- [Vehicle Emissions results in increased abundance of Particulate Matter] which results in increased expression of N4BP2L2 mRNA (PMID 36877189)
- [Vehicle Emissions results in increased abundance of Particulate Matter] which results in decreased expression of NAA10 mRNA (PMID 36877189)
- 2-methyl-2H-pyrazole-3-carboxylic acid (2-methyl-4-o-tolylazophenyl)amide inhibits the reaction [Vehicle Emissions results in decreased expression of NAA80 mRNA] (PMID 28655636)
- [Vehicle Emissions results in increased abundance of Particulate Matter] which results in decreased expression of NAB2 mRNA (PMID 36877189)
- [Vehicle Emissions results in increased abundance of Particulate Matter] which affects the expression of NABP2 mRNA (PMID 36877189)
- [Vehicle Emissions results in increased abundance of Particulate Matter] which results in increased expression of NACA mRNA (PMID 36877189)
- [Vehicle Emissions results in increased abundance of Particulate Matter] which results in increased expression of NAMPT mRNA (PMID 36877189)
- [Vehicle Emissions results in increased abundance of Particulate Matter] which results in decreased expression of NAV2 mRNA (PMID 36877189)
- [Vehicle Emissions results in increased abundance of Particulate Matter] which results in decreased expression of NBEAL2 mRNA (PMID 36877189)
- 2-methyl-2H-pyrazole-3-carboxylic acid (2-methyl-4-o-tolylazophenyl)amide inhibits the reaction [Vehicle Emissions results in increased expression of NBL1 mRNA] (PMID 28655636)
- [Vehicle Emissions results in increased abundance of Particulate Matter] which affects the expression of NBL1 mRNA (PMID 36877189)
- [Vehicle Emissions results in increased abundance of Particulate Matter] which results in increased expression of NBPF3 mRNA (PMID 36877189)
- [Vehicle Emissions results in increased abundance of Particulate Matter] which results in decreased expression of NCAPH2 mRNA (PMID 36877189)
- [Vehicle Emissions results in increased abundance of Particulate Matter] which results in increased expression of NCOA1 mRNA (PMID 36877189)
- [Vehicle Emissions results in increased abundance of Particulate Matter] which results in increased expression of NCOR1 mRNA (PMID 36877189)
- oxidized-L-alpha-1-palmitoyl-2-arachidonoyl-sn-glycero-3-phosphorylcholine promotes the reaction [Vehicle Emissions affects the expression of NDUFA13 mRNA] (PMID 17655762)
- Vehicle Emissions promotes the reaction [oxidized-L-alpha-1-palmitoyl-2-arachidonoyl-sn-glycero-3-phosphorylcholine affects the expression of NDUFA13 mRNA] (PMID 17655762)
- 2-methyl-2H-pyrazole-3-carboxylic acid (2-methyl-4-o-tolylazophenyl)amide inhibits the reaction [Vehicle Emissions results in decreased expression of NDUFA2 mRNA] (PMID 28655636)
